UMP biosynthesis via de novo pathway in Clavibacter sepedonicus (Clavibacter michiganensis subsp. sepedonicus)

Class: Pyrimidine metabolism

Sub-pathway: (S)-dihydroorotate from bicarbonate
Step 1 of 3: Carbamoyl phosphate synthase large chain, gene carB (CMS2029), UniProt B0REV9, EC 6.3.4.16, 6.3.5.5
  hydrogencarbonate + L-glutamine + 2 ATP + H2O = carbamoyl phosphate + L-glutamate + 2 ADP + phosphate + 2 H(+) [RHEA:18633]
  hydrogencarbonate + NH4(+) + 2 ATP = carbamoyl phosphate + 2 ADP + phosphate + 2 H(+) [RHEA:18029]
  Cofactors: Mg(2+), Mn(2+)
  Evidence for the pathway: by sequence model
Step 2 of 3: Aspartate carbamoyltransferase catalytic subunit, gene pyrB (CMS2033), UniProt B0REW3, EC 2.1.3.2
  carbamoyl phosphate + L-aspartate = N-carbamoyl-L-aspartate + phosphate + H(+) [RHEA:20013]
  Evidence for the pathway: by sequence model

Sub-pathway: orotate from (S)-dihydroorotate (quinone route)
Step 1 of 1: Dihydroorotate dehydrogenase (quinone), gene pyrD (CMS1386), UniProt B0RIK6, EC 1.3.5.2
  (S)-dihydroorotate + a quinone = orotate + a quinol [RHEA:30187]
  Cofactors: FMN
  Location: Cell membrane; Peripheral membrane protein
  Function: Catalyzes the conversion of dihydroorotate to orotate with quinone as electron acceptor.
  Evidence for the pathway: by sequence model
